L-arginine biosynthesis in Escherichia coli O6:H1 (strain CFT073 / ATCC 700928 / UPEC)

Class: Amino-acid biosynthesis

Regulator: Arginine repressor, gene argR (c3992), UniProt Q8FD52
  Location: Cytoplasm
  Function: Regulates arginine biosynthesis genes.

Sub-pathway: L-ornithine from N(2)-acetyl-L-ornithine (linear)
Step 1 of 1: Acetylornithine deacetylase, gene argE (c4916), UniProt Q8FB97, EC 3.5.1.16
  N(2)-acetyl-L-ornithine + H2O = L-ornithine + acetate [RHEA:15941]
  Cofactors: Zn(2+), Co(2+), glutathione
  Location: Cytoplasm
  Function: Catalyzes the hydrolysis of the amide bond of N(2)-acetylated L-amino acids. Cleaves the acetyl group from N-acetyl-L-ornithine to form L-ornithine, an intermediate in L-arginine biosynthesis pathway, and a branchpoint in the synthesis of polyamines.
  Evidence for the pathway: by sequence model

Sub-pathway: N(2)-acetyl-L-ornithine from L-glutamate
Step 1 of 4: Amino-acid acetyltransferase, gene argA (c3412), UniProt P0A6C6, EC 2.3.1.1
  L-glutamate + acetyl-CoA = N-acetyl-L-glutamate + CoA + H(+) [RHEA:24292]
  Location: Cytoplasm
Step 2 of 4: Acetylglutamate kinase, gene argB (c4918), UniProt P59298, EC 2.7.2.8
  N-acetyl-L-glutamate + ATP = N-acetyl-L-glutamyl 5-phosphate + ADP [RHEA:14629]
  Location: Cytoplasm
  Evidence for the pathway: by sequence model
Step 3 of 4: N-acetyl-gamma-glutamyl-phosphate reductase, gene argC (c4917), UniProt P59306, EC 1.2.1.38
  N-acetyl-L-glutamate 5-semialdehyde + phosphate + NADP(+) = N-acetyl-L-glutamyl 5-phosphate + NADPH + H(+) [RHEA:21588]
  Location: Cytoplasm
  Evidence for the pathway: by sequence model
Step 4 of 4: Acetylornithine/succinyldiaminopimelate aminotransferase, gene argD (c4134), UniProt P59317, EC 2.6.1.11, 2.6.1.17
  N(2)-acetyl-L-ornithine + 2-oxoglutarate = N-acetyl-L-glutamate 5-semialdehyde + L-glutamate [RHEA:18049]
  N-succinyl-(2S,6S)-2,6-diaminopimelate + 2-oxoglutarate = (S)-2-succinylamino-6-oxoheptanedioate + L-glutamate [RHEA:11960]
  Cofactors: pyridoxal 5'-phosphate
  Location: Cytoplasm
  Evidence for the pathway: by sequence model

Sub-pathway: carbamoyl phosphate from bicarbonate
Step 1 of 1: Carbamoyl phosphate synthase small chain, gene carA (c0040), UniProt Q8FLB1, EC 6.3.5.5
  hydrogencarbonate + L-glutamine + 2 ATP + H2O = carbamoyl phosphate + L-glutamate + 2 ADP + phosphate + 2 H(+) [RHEA:18633]
  L-glutamine + H2O = L-glutamate + NH4(+) [RHEA:15889]
  Function: Small subunit of the glutamine-dependent carbamoyl phosphate synthetase (CPSase). CPSase catalyzes the formation of carbamoyl phosphate from the ammonia moiety of glutamine, carbonate, and phosphate donated by ATP, constituting the first step of 2 biosynthetic pathways, one leading to arginine and/or urea and the other to pyrimidine nucleotides. The small subunit (glutamine amidotransferase) binds and cleaves glutamine to supply the large subunit with the substrate ammonia.
  Evidence for the pathway: by sequence model
Step 1 of 1: Carbamoyl phosphate synthase large chain, gene carB (c0041), UniProt Q8FLB0, EC 6.3.4.16, 6.3.5.5
  hydrogencarbonate + L-glutamine + 2 ATP + H2O = carbamoyl phosphate + L-glutamate + 2 ADP + phosphate + 2 H(+) [RHEA:18633]
  hydrogencarbonate + NH4(+) + 2 ATP = carbamoyl phosphate + 2 ADP + phosphate + 2 H(+) [RHEA:18029]
  Cofactors: Mg(2+), Mn(2+)
  Function: Large subunit of the glutamine-dependent carbamoyl phosphate synthetase (CPSase). CPSase catalyzes the formation of carbamoyl phosphate from the ammonia moiety of glutamine, carbonate, and phosphate donated by ATP, constituting the first step of 2 biosynthetic pathways, one leading to arginine and/or urea and the other to pyrimidine nucleotides. The large subunit (synthetase) binds the substrates ammonia (free or transferred from glutamine from the small subunit), hydrogencarbonate and ATP and carries out an ATP-coupled ligase reaction, activating hydrogencarbonate by forming carboxy phosphate which reacts with ammonia to form carbamoyl phosphate.
  Evidence for the pathway: by sequence model

Sub-pathway: L-arginine from L-ornithine and carbamoyl phosphate
Step 1 of 3: Ornithine carbamoyltransferase, gene argI (c5353), UniProt Q8FAD6, EC 2.1.3.3
  carbamoyl phosphate + L-ornithine = L-citrulline + phosphate + H(+) [RHEA:19513]
  Location: Cytoplasm
  Function: Reversibly catalyzes the transfer of the carbamoyl group from carbamoyl phosphate (CP) to the N(epsilon) atom of ornithine (ORN) to produce L-citrulline.
Step 2 of 3: Argininosuccinate synthase, gene argG (c3929), UniProt P0A6E5, EC 6.3.4.5
  L-citrulline + L-aspartate + ATP = 2-(N(omega)-L-arginino)succinate + AMP + diphosphate + H(+) [RHEA:10932]
  Location: Cytoplasm
Step 3 of 3: Argininosuccinate lyase, gene argH (c4919), UniProt Q8FB96, EC 4.3.2.1
  2-(N(omega)-L-arginino)succinate = fumarate + L-arginine [RHEA:24020]
  Location: Cytoplasm
  Evidence for the pathway: by sequence model
